Pyridostigmine
Type: chemical
Organism: Homo sapiens
Identifier: CHEBI:8665

Targets:
Pyridostigmine (chemical) down-regulates the activity of ACHE by chemical inhibition. PMID 20627738
Pyridostigmine (chemical) down-regulates the activity of BCHE by chemical inhibition. PMID 20627738